A KEGG ortholog group

[Pathways]
- map04900 (map04900)
- Estrogen signaling pathway (map04915)
- Thyroid hormone signaling pathway (map04919)

[Functional classification]
- KEGG Orthology (KO) > Brite Hierarchies > Protein families: genetic information processing > Chromosome and associated proteins
- Chromosome and associated proteins > Eukaryotic type > Histone modification proteins > HATs (histone acetyltransferases)

Name of this ortholog: nuclear receptor coactivator 2
KEGG ortholog K11255
Symbol: NCOA2, TIF2, KAT13C

[Genes in model organisms]
- Homo sapiens (human): NCOA2
- Mus musculus (house mouse): Ncoa2
- Rattus norvegicus (rat): Ncoa2
- Danio rerio (zebrafish): ncoa2

[References]
- Voegel JJ et al. The coactivator TIF2 contains three nuclear receptor-binding motifs and mediates transactivation through CBP binding-dependent and -independent pathways. EMBO J 17:507-19 (1998) PMID:9430642
- Zhuravleva J et al. A role for the transcription intermediary factor 2 in zebrafish myelopoiesis. Exp Hematol 36:559-67 (2008) doi:10.1016/j.exphem.2007.12.014
